Pathway figure: Current understanding of breast cancer progression mediated by ATX–LPA signalling axis
Paper: Lysophosphatidic acid production and action: critical new players in breast cancer initiation and progression. N Panupinthu, et al. Br J Cancer. 2010 Mar 16;102(6):941-946. PMC2844037, F1

Caption: Current understanding of breast cancer progression mediated by ATX–LPA signalling axis. Autotaxin and LPA1–3 receptors are expressed in mammary glands and can exert multiple effects under physiological conditions. Lysophosphatidic acid is produce from lysophosphatidylcholine (LPC) by ATX and acts on the EDG-family LPA receptors, LPA1, LPA2 and LPA3. As an important pathway promoting cell survival, the ATX–LPA signalling axis may initiate tumourigenesis in breast by allow cells to be susceptible to other genetic mutations, leading to accumulation of several aberrant signalling pathways. Indeed, each of these components of the ATX–LPA signalling axis sufficiently induces tumourigenesis through upregulation of many signalling pathways, including PI3K, MAPK, Wnt/β-catenin and ER. In addition, marked increase in the production of several cytokines by LPA further advance the disease progression by local inflammation and angiogenesis. The effects of LPA on cytokine production and blood vessel formation may contribute to the metastasis of breast tumours to other tissues such as bone.
